Pathway figure: SAMHD1 prevents the activation of NFKB signaling
Paper: SAMHD1 Suppression of Antiviral Immune Responses. Shuliang Chen, et al. Trends Microbiol. ;27(3):254-267. PMC6377309, F2
Automatic matches of the figure's words to Homo sapiens gene names (unchecked): TNF, RELB, SAMHD1, IRF1

Caption: The NF-κB signaling contains the classical (canonical) and alternative (noncanonical) pathways. The classical pathway is induced by factors such as TNF, IL-1, or LPS, and is activated by the phosphorylation of IKKα/IKKβ heterodimers of the IKK complex and targets p50/p65 dimers. The alternative pathway is activated by factors including LT, CD40L, or BAFF, and requires NIK induced phosphorylation of IKKα homodimers, leading to proteasomal cleavage of phosphorylated p100 and causes activation of RelB/p52 heterodimers. In the classical pathway, SAMHD1 interacts with p50 and IκBα to inhibit IκBα phosphorylation and degradation, thus negatively regulates NF-κB activation in human macrophages and cell lines. In the alternative pathway, SAMHD1 binds to p100/p52 and prevents NF-κB signaling in cells. TNF-α promotes SAMHD1 protein expression through activation of the transcription factor IRF1. The circled letter P of indicated proteins indicates their phosphorylation. BAFF, B-cell activating factor; CD40L, cluster of differentiation 154; IκBα, nuclear factor of kappa light polypeptide gene enhancer in B-cells inhibitor alpha; LPS, Lipopolysaccharide; LT, Lymphotoxin; NIK, NF-κB inducing kinase; RIP1, Receptor-interacting serine/threonine-protein kinase 1; TNF, tumor necrosis factor superfamily.
